Organism: Rippkaea orientalis (strain PCC 8801 / RF-1) (Cyanothece sp. (strain PCC 8801))

Sub-pathway: D-ribose 5-phosphate from D-ribulose 5-phosphate (non-oxidative stage)
Step 1 of 1: Ribose-5-phosphate isomerase A, gene rpiA (PCC8801_4263), UniProt B7K6D3, EC 5.3.1.6
  aldehydo-D-ribose 5-phosphate = D-ribulose 5-phosphate [RHEA:14657]
  Function: Catalyzes the reversible conversion of ribose-5-phosphate to ribulose 5-phosphate.
  Evidence for the pathway: by sequence model

Pathway: pentose phosphate pathway (carbohydrate degradation) in Rippkaea orientalis (strain PCC 8801 / RF-1) (Cyanothece sp. (strain PCC 8801)).
